thio-molybdenum cofactor biosynthesis
Source: HumanCyc, through Pathway Commons. Organism: Homo sapiens.
The pairs below are inferred automatically from reactions and complexes. Any citations are for those, not for the pair itself.

Network:
- hydrogen donor is consumed under control of MOCOS.
- L-cysteine zwitterion is consumed under control of MOCOS [PMID 11302742].
- hydrogen donor is used to produce acceptor [PMID 3107223, 3931955, 6406469, 9378846, 10027795, 11050152 and 4 more]; L-alanine zwitterion, sulfurated eukaryotic molybdenum cofactor(2-).
- L-cysteine zwitterion is used to produce acceptor; L-alanine zwitterion [PMID 10639125, 11302742, 12785837, 12886008, 12947415, 12970193 and 17 more]; sulfurated eukaryotic molybdenum cofactor(2-) [PMID 11302742].
- MOCOS controls production of acceptor; L-alanine zwitterion, sulfurated eukaryotic molybdenum cofactor(2-) [PMID 11302742].
- hydrogen donor reacts with L-cysteine zwitterion.

Genes (1): MOCOS
Small molecules (5): L-alanine zwitterion; L-cysteine zwitterion; acceptor; hydrogen donor; sulfurated eukaryotic molybdenum cofactor(2-)